RHEA:66780: 6-phospho-N-acetyl-beta-D-muramate-(1->4)-N-acetyl-D-glucosamine + H2O = N-acetyl-D-muramate 6-phosphate + N-acetyl-D-glucosamine

Participants:
- 6-phospho-N-acetyl-beta-D-muramate-(1->4)-N-acetyl-D-glucosamine [6-phospho-β-D-MurNAc-(1→4)-D-GlcNAc(3−)]: CHEBI:167477; formula C19H30N2O16P, charge -3; SMILES CC(=O)N[C@H]1[C@H](O[C@H]2[C@H](O)[C@@H](NC(C)=O)C(O)O[C@@H]2CO)O[C@H](COP(=O)([O-])[O-])[C@@H](O)[C@@H]1O[C@H](C)C(=O)[O-]
- H2O [water]: CHEBI:15377; formula H2O, charge 0; SMILES O
- N-acetyl-D-muramate 6-phosphate [N-acetylmuramate 6-phosphate]: CHEBI:58722; formula C11H17NO11P, charge -3; SMILES CC(=O)N[C@H]1C(O)O[C@H](COP(=O)([O-])[O-])[C@@H](O)[C@@H]1O[C@H](C)C(=O)[O-]
- N-acetyl-D-glucosamine: CHEBI:506227; formula C8H15NO6, charge 0; SMILES CC(=O)N[C@H]1C(O)O[C@H](CO)[C@@H](O)[C@@H]1O
Reaction SMILES (left to right): CC(=O)N[C@H]1[C@H](O[C@H]2[C@H](O)[C@@H](NC(C)=O)C(O)O[C@@H]2CO)O[C@H](COP(=O)([O-])[O-])[C@@H](O)[C@@H]1O[C@H](C)C(=O)[O-].[H]O[H]>>CC(=O)N[C@H]1C(O)O[C@H](COP(=O)([O-])[O-])[C@@H](O)[C@@H]1O[C@H](C)C(=O)[O-].CC(=O)N[C@H]1C(O)O[C@H](CO)[C@@H](O)[C@@H]1O
Status: approved, chemically balanced.

Enzymes curated in Swiss-Prot (1 proteins, 1 organisms):
- Staphylococcus aureus (strain USA300): mupG, 6-phospho-N-acetylmuramidase (A0A0H2XHV5; physiological direction left-to-right; experimental; PMID:30524387)

Literature: PMID:30524387
